alpha-naphthoflavone (part 2 of 2)
Homo sapiens, Comparative Toxicogenomics Database, MeSH C011512

- alpha-naphthoflavone inhibits the reaction [[Benzo(a)pyrene co-treated with Lipopolysaccharides] affects the expression of IL10 protein] (PMID 11737050)
- alpha-naphthoflavone analog inhibits the reaction [IL1B protein results in increased expression of SAA1 mRNA] (PMID 21127131)
- alpha-naphthoflavone inhibits the reaction [3,4,5,3',4'-pentachlorobiphenyl results in increased expression of IL1B mRNA] (PMID 22262711)
- alpha-naphthoflavone inhibits the reaction [Benzo(a)pyrene results in increased expression of IL1B mRNA] (PMID 14993811)
- alpha-naphthoflavone inhibits the reaction [Methylcholanthrene results in increased expression of IL1B mRNA] (PMID 14993811)
- alpha-naphthoflavone inhibits the reaction [Tetrachlorodibenzodioxin results in increased expression of IL1B mRNA] (PMID 14993811, 18617548, 22262711)
- alpha-naphthoflavone inhibits the reaction [Tetrachlorodibenzodioxin results in increased expression of IL1B protein] (PMID 15019843)
- alpha-naphthoflavone inhibits the reaction [3,4,5,3',4'-pentachlorobiphenyl results in increased expression of IL1RN mRNA] (PMID 22262711)
- alpha-naphthoflavone inhibits the reaction [Tetrachlorodibenzodioxin results in increased expression of IL1RN mRNA] (PMID 22262711)
- alpha-naphthoflavone inhibits the reaction [Particulate Matter results in increased expression of IL6 mRNA] (PMID 21162728)
- alpha-naphthoflavone inhibits the reaction [Vehicle Emissions results in increased expression of IL6 mRNA] (PMID 21162728)
- alpha-naphthoflavone inhibits the reaction [Tetrachlorodibenzodioxin results in increased phosphorylation of JUN protein] (PMID 15019843)
- alpha-naphthoflavone inhibits the reaction [Benzo(a)pyrene inhibits the reaction [Dihydrotestosterone results in increased expression of KLK3 mRNA]] (PMID 12799773)
- alpha-naphthoflavone inhibits the reaction [Benzo(a)pyrene inhibits the reaction [Dihydrotestosterone results in increased expression of KLK3 protein]] (PMID 12799773)
- alpha-naphthoflavone inhibits the reaction [benzo(k)fluoranthene inhibits the reaction [Dihydrotestosterone results in increased expression of KLK3 mRNA]] (PMID 12799773)
- alpha-naphthoflavone inhibits the reaction [benzo(k)fluoranthene inhibits the reaction [Dihydrotestosterone results in increased expression of KLK3 protein]] (PMID 12799773)
- alpha-naphthoflavone inhibits the reaction [chrysene inhibits the reaction [Dihydrotestosterone results in increased expression of KLK3 mRNA]] (PMID 12799773)
- alpha-naphthoflavone inhibits the reaction [chrysene inhibits the reaction [Dihydrotestosterone results in increased expression of KLK3 protein]] (PMID 12799773)
- alpha-naphthoflavone inhibits the reaction [Plant Extracts results in decreased expression of KRT14 mRNA] (PMID 25051199)
- alpha-naphthoflavone inhibits the reaction [Tetrachlorodibenzodioxin results in decreased expression of LDHA mRNA] (PMID 23152189)
- alpha-naphthoflavone inhibits the reaction [Tetrachlorodibenzodioxin results in increased expression of LHCGR protein] (PMID 20823264)
- alpha-naphthoflavone inhibits the reaction [Hexachlorobenzene results in increased phosphorylation of MAPK1 protein] (PMID 26358519)
- alpha-naphthoflavone inhibits the reaction [[Tetrachlorodibenzodioxin co-treated with Oxygen deficiency] results in increased phosphorylation of MAPK1 protein] (PMID 19578757)
- alpha-naphthoflavone inhibits the reaction [Hexachlorobenzene results in increased phosphorylation of MAPK3 protein] (PMID 26358519)
- alpha-naphthoflavone inhibits the reaction [[Tetrachlorodibenzodioxin co-treated with Oxygen deficiency] results in increased phosphorylation of MAPK3 protein] (PMID 19578757)
- alpha-naphthoflavone inhibits the reaction [Tetrachlorodibenzodioxin promotes the reaction [Oxygen deficiency results in increased expression of MDM2 mRNA]] (PMID 19578757)
- alpha-naphthoflavone inhibits the reaction [Tetrachlorodibenzodioxin results in increased expression of MDM2 mRNA] (PMID 19578757)
- alpha-naphthoflavone inhibits the reaction [Tetrachlorodibenzodioxin results in increased expression of MMP1 mRNA] (PMID 15075337)
- alpha-naphthoflavone inhibits the reaction [Tretinoin promotes the reaction [Tetrachlorodibenzodioxin results in increased expression of MMP1 mRNA]] (PMID 15075337)
- alpha-naphthoflavone inhibits the reaction [4-hydroxyestradiol results in increased expression of MMP2 mRNA] (PMID 31364906)
- alpha-naphthoflavone inhibits the reaction [4-hydroxyestradiol results in increased expression of MMP2 protein] (PMID 31364906)
- alpha-naphthoflavone inhibits the reaction [4-hydroxyestradiol results in increased expression of MMP9 mRNA] (PMID 31364906)
- alpha-naphthoflavone inhibits the reaction [4-hydroxyestradiol results in increased expression of MMP9 protein] (PMID 31364906)
- alpha-naphthoflavone inhibits the reaction [Hexachlorobenzene results in increased secretion of and results in increased activity of MMP9 protein] (PMID 23462309)
- alpha-naphthoflavone inhibits the reaction [Tetrachlorodibenzodioxin results in decreased phosphorylation of MTOR protein] (PMID 22266097)
- alpha-naphthoflavone inhibits the reaction [4-hydroxyestradiol results in increased expression of MYC mRNA] (PMID 31364906)
- alpha-naphthoflavone inhibits the reaction [4-hydroxyestradiol results in increased expression of MYC protein] (PMID 31364906)
- alpha-naphthoflavone inhibits the reaction [Benzo(a)pyrene results in decreased expression of MYOG protein] (PMID 24431215)
- alpha-naphthoflavone inhibits the reaction [Benzo(a)pyrene results in increased expression of NCF1 mRNA] (PMID 19559082)
- alpha-naphthoflavone inhibits the reaction [Tetrachlorodibenzodioxin results in decreased expression of NDUFS1 mRNA] (PMID 23152189)
- alpha-naphthoflavone inhibits the reaction [Tetrachlorodibenzodioxin results in decreased expression of NDUFS3 mRNA] (PMID 23152189)
- alpha-naphthoflavone inhibits the reaction [Tetrachlorodibenzodioxin affects the localization of NFATC1 protein] (PMID 19028555)
- alpha-naphthoflavone inhibits the reaction [Tetrachlorodibenzodioxin results in decreased expression of PFKM mRNA] (PMID 23152189)
- alpha-naphthoflavone inhibits the reaction [Tetrachlorodibenzodioxin results in decreased expression of PGK1 mRNA] (PMID 23152189)
- alpha-naphthoflavone inhibits the reaction [Tetrachlorodibenzodioxin results in decreased expression of PGM1 mRNA] (PMID 23152189)
- alpha-naphthoflavone inhibits the reaction [Tetrachlorodibenzodioxin results in decreased expression of PKM mRNA] (PMID 23152189)
- alpha-naphthoflavone inhibits the reaction [9,10-Dimethyl-1,2-benzanthracene metabolite results in decreased expression of PRDM1 mRNA] (PMID 20562217)
- alpha-naphthoflavone inhibits the reaction [3,4,5,3',4'-pentachlorobiphenyl results in increased expression of PTGS2 mRNA] (PMID 22262711)
- alpha-naphthoflavone inhibits the reaction [Chlorpyrifos results in increased expression of PTGS2 protein] (PMID 32526215)
- alpha-naphthoflavone inhibits the reaction [Hexachlorobenzene results in increased expression of PTGS2 protein] (PMID 26358519, 32526215)
- alpha-naphthoflavone inhibits the reaction [Particulate Matter results in increased expression of PTGS2 mRNA] (PMID 21162728)
- alpha-naphthoflavone inhibits the reaction [Tetrachlorodibenzodioxin results in increased expression of PTGS2 mRNA] (PMID 22262711)
- alpha-naphthoflavone inhibits the reaction [Vehicle Emissions results in increased expression of PTGS2 mRNA] (PMID 21162728)
- alpha-naphthoflavone promotes the reaction [Particulate Matter results in increased expression of PTGS2 mRNA] (PMID 21652769)
- alpha-naphthoflavone inhibits the reaction [Methylcholanthrene results in decreased phosphorylation of PTK2 protein] (PMID 16359657)
- alpha-naphthoflavone inhibits the reaction [Tetrachlorodibenzodioxin results in decreased phosphorylation of RB1 protein] (PMID 15157999)
- alpha-naphthoflavone inhibits the reaction [7,8-Dihydro-7,8-dihydroxybenzo(a)pyrene 9,10-oxide results in increased phosphorylation of RELA protein] (PMID 24431215)
- alpha-naphthoflavone inhibits the reaction [Benzo(a)pyrene results in increased phosphorylation of RELA protein] (PMID 24431215)
- alpha-naphthoflavone inhibits the reaction [3,4,5,3',4'-pentachlorobiphenyl results in increased expression of SERPINB2 mRNA] (PMID 22262711)
- alpha-naphthoflavone inhibits the reaction [Tetrachlorodibenzodioxin results in increased expression of SERPINB2 mRNA] (PMID 15075337, 22262711)
- alpha-naphthoflavone inhibits the reaction [Tretinoin promotes the reaction [Tetrachlorodibenzodioxin results in increased expression of SERPINB2 mRNA]] (PMID 15075337)
- alpha-naphthoflavone inhibits the reaction [Tetrachlorodibenzodioxin results in decreased expression of SLC2A1 mRNA] (PMID 23152189)
- alpha-naphthoflavone inhibits the reaction [Hexachlorobenzene results in increased phosphorylation of SMAD3 protein] (PMID 27519288)
- alpha-naphthoflavone inhibits the reaction [Hexachlorobenzene results in increased expression of TGFB1 mRNA] (PMID 27519288)
- alpha-naphthoflavone promotes the reaction [Particulate Matter results in increased expression of TIPARP mRNA] (PMID 21652769)
- alpha-naphthoflavone inhibits the reaction [Particulate Matter results in increased expression of TNF mRNA] (PMID 20801209)
- alpha-naphthoflavone inhibits the reaction [Tetrachlorodibenzodioxin results in increased expression of TNF mRNA] (PMID 17934341)
- alpha-naphthoflavone inhibits the reaction [Tetrachlorodibenzodioxin results in increased secretion of TNF protein] (PMID 17934341)
- alpha-naphthoflavone inhibits the reaction [hydroquinone results in increased expression of TNFRSF1A protein] (PMID 34200499)
- alpha-naphthoflavone inhibits the reaction [hydroquinone results in increased expression of TNFRSF1B protein] (PMID 34200499)
- alpha-naphthoflavone inhibits the reaction [Tetrachlorodibenzodioxin results in decreased expression of TPI1 mRNA] (PMID 23152189)
- alpha-naphthoflavone affects the reaction [Hexachlorobenzene results in increased expression of VEGFA protein] (PMID 32526215)
- alpha-naphthoflavone inhibits the reaction [Chlorpyrifos results in increased expression of VEGFA protein] (PMID 38844257)
- alpha-naphthoflavone inhibits the reaction [Hexachlorobenzene results in increased expression of VEGFA protein] (PMID 38844257)
- alpha-naphthoflavone inhibits the reaction [Hexachlorobenzene results in increased secretion of VEGFA protein] (PMID 26358519)
- alpha-naphthoflavone inhibits the reaction [Tetrachlorodibenzodioxin results in increased expression of VEGFA protein] (PMID 19182260)
- alpha-naphthoflavone promotes the reaction [Chlorpyrifos results in increased expression of VEGFA protein] (PMID 32526215)
- alpha-naphthoflavone inhibits the reaction [4-hydroxyestradiol results in increased expression of VIM mRNA] (PMID 31364906)
- alpha-naphthoflavone inhibits the reaction [4-hydroxyestradiol results in increased expression of VIM protein] (PMID 31364906)
- alpha-naphthoflavone promotes the reaction [3-methylcholanthrylene results in increased expression of WAPL mRNA] (PMID 15797623)

Effects on cell and tissue processes:
- alpha-naphthoflavone inhibits the reaction [Tetrachlorodibenzodioxin results in decreased apoptotic process], in Mammary Glands, Human, Cell Line, Tumor (PMID 16213648)
- alpha-naphthoflavone results in increased apoptotic process, in HeLa Cells (PMID 29274324)
- alpha-naphthoflavone inhibits the reaction [Tetrachlorodibenzodioxin results in decreased cell cycle], in Neurons, Cell Line, Tumor (PMID 15157999)
- alpha-naphthoflavone inhibits the reaction [[CYP1A1 protein results in increased susceptibility to Amiodarone] which results in increased cell death], in Hep G2 Cells (PMID 26477383)
- alpha-naphthoflavone inhibits the reaction [[CYP1A1 protein results in increased susceptibility to Primaquine] which results in increased cell death], in Hep G2 Cells (PMID 26477383)
- alpha-naphthoflavone inhibits the reaction [Benzo(a)pyrene promotes the reaction [eupatorin-5-methyl ether results in decreased cell population proliferation]], in MCF-7 Cells (PMID 23994263)
- alpha-naphthoflavone inhibits the reaction [[Particulate Matter analog co-treated with Estradiol] results in decreased cell population proliferation], in MCF-7 Cells (PMID 15253042)
- alpha-naphthoflavone inhibits the reaction [Particulate Matter analog results in decreased cell population proliferation], in MCF-7 Cells (PMID 15253042)
- alpha-naphthoflavone inhibits the reaction [[Vehicle Emissions analog co-treated with Estradiol] results in decreased cell population proliferation], in MCF-7 Cells (PMID 15253042)
- alpha-naphthoflavone inhibits the reaction [Vehicle Emissions analog results in decreased cell population proliferation], in MCF-7 Cells (PMID 15253042)
- alpha-naphthoflavone results in decreased cell population proliferation, in HeLa Cells (PMID 29274324)
- alpha-naphthoflavone inhibits the reaction [hydroquinone results in increased cellular metabolic process], in Synoviocytes, Cells, Cultured (PMID 34200499)
- alpha-naphthoflavone inhibits the reaction [[aristolochic acid I results in increased cellular response to DNA damage stimulus] which results in increased abundance of 7-(deoxyadenosin-N(6)-yl)aristolactam I analog], in Urinary Bladder, Cell Line, Tumor (PMID 33938965)
- alpha-naphthoflavone inhibits the reaction [[Benzo(a)pyrene results in increased abundance of benzo(a)pyrene 7,8-diol-9,10-epoxide-N2-deoxyguanosine] which results in increased cellular response to DNA damage stimulus], in Lung, Cell Line, Transformed (PMID 29545172)
- alpha-naphthoflavone inhibits the reaction [Benzo(a)pyrene results in increased cellular response to DNA damage stimulus], in T-Lymphocytes (PMID 28461126)
- alpha-naphthoflavone inhibits the reaction [Benzo(a)pyrene results in increased cellular response to DNA damage stimulus], in Lung, Cell Line, Transformed (PMID 29545172)
- alpha-naphthoflavone inhibits the reaction [2-(4-amino-3-methylphenyl)-5-fluorobenzothiazole results in increased DNA metabolic process], in Breast, Cell Line, Tumor (PMID 25781201)
- alpha-naphthoflavone inhibits the reaction [Hexachlorobenzene results in increased endothelial tube lumen extension], in Microvessels, Endothelial Cells, Cell Line (PMID 26358519)
- alpha-naphthoflavone inhibits the reaction [7,8-Dihydro-7,8-dihydroxybenzo(a)pyrene 9,10-oxide results in decreased myotube differentiation], in Muscle, Skeletal, Cells, Cultured (PMID 24431215)
- alpha-naphthoflavone inhibits the reaction [Benzo(a)pyrene results in decreased myotube differentiation], in Muscle, Skeletal, Cells, Cultured (PMID 24431215)
- alpha-naphthoflavone inhibits the reaction [tangeretin results in increased negative regulation of cell population proliferation], in Mammary Glands, Human, Cell Line, Tumor (PMID 29626627)
- alpha-naphthoflavone results in increased negative regulation of estradiol secretion, in Ovarian Follicle (PMID 29146461)
- alpha-naphthoflavone results in increased negative regulation of mitotic cell cycle, in HeLa Cells (PMID 29274324)
- alpha-naphthoflavone results in increased negative regulation of oxidoreductase activity, in Placenta, Microsomes (PMID 30010034)
- alpha-naphthoflavone results in increased negative regulation of oxidoreductase activity, in Trophoblasts, Cell Line, Tumor (PMID 30010034)
- alpha-naphthoflavone results in increased negative regulation of oxidoreductase activity, in Liver, Cell Line, Tumor (PMID 30010034)
- alpha-naphthoflavone results in increased ovarian follicle atresia, in Ovarian Follicle (PMID 29146461)
- alpha-naphthoflavone inhibits the reaction [NADP results in increased oxidative demethylation], in Liver, Microsomes (PMID 8498088)
- alpha-naphthoflavone inhibits the reaction [[NADP results in increased oxidative demethylation] which results in decreased methylation of tangeretin], in Liver, Microsomes (PMID 8498088)
- alpha-naphthoflavone inhibits the reaction [[NADP results in increased oxidative demethylation] which results in increased chemical synthesis of Formaldehyde], in Liver, Microsomes (PMID 8498088)
- alpha-naphthoflavone results in decreased oxidative demethylation, in Placenta, Microsomes (PMID 30010034)
- alpha-naphthoflavone results in decreased oxidative demethylation, in Trophoblasts, Cell Line, Tumor (PMID 30010034)
- alpha-naphthoflavone results in decreased oxidative demethylation, in Microsomes, Liver (PMID 30010034)
- [alpha-naphthoflavone results in decreased oxidative demethylation] which results in decreased metabolism of Diuron, in Placenta, Microsomes (PMID 30010034)
- [alpha-naphthoflavone results in decreased oxidative demethylation] which results in decreased metabolism of Diuron, in Trophoblasts, Cell Line, Tumor (PMID 30010034)
- [alpha-naphthoflavone results in decreased oxidative demethylation] which results in decreased metabolism of Diuron, in Microsomes, Liver (PMID 30010034)
- alpha-naphthoflavone inhibits the reaction [[Tetrachlorodibenzodioxin co-treated with thrombin receptor-activating peptide SFLLRNPNDKY analog] results in increased platelet aggregation], in Blood Platelets (PMID 25797602)
- alpha-naphthoflavone affects polyamine metabolic process, in Microsomes, Liver (PMID 38346634)
- [alpha-naphthoflavone affects polyamine metabolic process] which results in decreased metabolism of N-(1,3-dimethylbutyl)-N'-phenyl-p-phenylenediamine quinone, in Microsomes, Liver (PMID 38346634)
- alpha-naphthoflavone inhibits the reaction [2-(4-amino-3-methylphenyl)-5-fluorobenzothiazole results in increased positive regulation of apoptotic process], in Breast, Cell Line, Tumor (PMID 25781201)
- alpha-naphthoflavone results in increased positive regulation of apoptotic process, in Granulosa Cells (PMID 29146461)
- alpha-naphthoflavone results in increased positive regulation of apoptotic process, in Ovary, Stromal Cells (PMID 29146461)
- alpha-naphthoflavone inhibits the reaction [Hexachlorobenzene results in increased positive regulation of endothelial cell migration], in Microvessels, Endothelial Cells, Cell Line (PMID 26358519)
- alpha-naphthoflavone inhibits the reaction [Hexachlorobenzene results in increased positive regulation of ERK1 and ERK2 cascade], in Microvessels, Endothelial Cells, Cell Line (PMID 26358519)
- alpha-naphthoflavone inhibits the reaction [2-(4-amino-3-methylphenyl)-5-fluorobenzothiazole results in increased positive regulation of JNK cascade], in Breast, Cell Line, Tumor (PMID 25781201)
- alpha-naphthoflavone inhibits the reaction [2-(4-amino-3-methylphenyl)-5-fluorobenzothiazole results in increased positive regulation of p38MAPK cascade], in Breast, Cell Line, Tumor (PMID 25781201)
- alpha-naphthoflavone inhibits the reaction [Hexachlorobenzene results in increased positive regulation of p38MAPK cascade], in Microvessels, Endothelial Cells, Cell Line (PMID 26358519)
- alpha-naphthoflavone inhibits the reaction [Plant Extracts results in increased positive regulation of prostaglandin biosynthetic process], in Gingiva, Keratinocytes, Cells, Cultured (PMID 25051199)
- alpha-naphthoflavone inhibits the reaction [2-(4-amino-3-methylphenyl)-5-fluorobenzothiazole results in increased positive regulation of reactive oxygen species biosynthetic process], in Breast, Cell Line, Tumor (PMID 25781201)
- alpha-naphthoflavone results in increased positive regulation of testosterone secretion, in Ovarian Follicle (PMID 29146461)
- alpha-naphthoflavone affects quinone metabolic process, in Microsomes, Liver (PMID 38346634)
- [alpha-naphthoflavone affects quinone metabolic process] which results in decreased metabolism of N-(1,3-dimethylbutyl)-N'-phenyl-p-phenylenediamine quinone, in Microsomes, Liver (PMID 38346634)
- alpha-naphthoflavone affects xenobiotic metabolic process, in Microsomes, Liver (PMID 34875353)
- [alpha-naphthoflavone affects xenobiotic metabolic process] which affects the metabolism of Emodin, in Microsomes, Liver (PMID 34875353)
- alpha-naphthoflavone inhibits the reaction [[Enzymes and Coenzymes results in increased xenobiotic metabolic process] which results in increased metabolism of saikogenin A analog], in Liver, Cell-Free System (PMID 35101544)
- alpha-naphthoflavone inhibits the reaction [[NADP co-treated with Glutathione] results in increased xenobiotic metabolic process], in Microsomes, Liver (PMID 27769111)
- alpha-naphthoflavone inhibits the reaction [[[NADP co-treated with Glutathione] results in increased xenobiotic metabolic process] which results in increased oxidation of and results in increased glutathionylation of saracatinib], in Microsomes, Liver (PMID 27769111)
- alpha-naphthoflavone results in decreased xenobiotic metabolic process, in Placenta, Microsomes (PMID 30010034)
- alpha-naphthoflavone results in decreased xenobiotic metabolic process, in Trophoblasts, Cell Line, Tumor (PMID 30010034)
- alpha-naphthoflavone results in decreased xenobiotic metabolic process, in Microsomes, Liver (PMID 30010034)
- [alpha-naphthoflavone results in decreased xenobiotic metabolic process] which results in decreased metabolism of Diuron, in Placenta, Microsomes (PMID 30010034)
- [alpha-naphthoflavone results in decreased xenobiotic metabolic process] which results in decreased metabolism of Diuron, in Trophoblasts, Cell Line, Tumor (PMID 30010034)
- [alpha-naphthoflavone results in decreased xenobiotic metabolic process] which results in decreased metabolism of Diuron, in Microsomes, Liver (PMID 30010034)
- alpha-naphthoflavone results in increased xenobiotic metabolic process, in Sf9 Cells (PMID 33253783)
- [alpha-naphthoflavone results in increased xenobiotic metabolic process] which results in increased metabolism of sudoxicam, in Sf9 Cells (PMID 33253783)
- [[alpha-naphthoflavone results in increased xenobiotic metabolic process] which results in increased metabolism of sudoxicam] which results in increased chemical synthesis of Glyoxal, in Sf9 Cells (PMID 33253783)
